snR190 snoRNA chaperone with early pre-60S particles
GO-CAM causal activity model. Organism: Saccharomyces cerevisiae S288C.
Gene products: SNR190

Activities:
1. RNA folding chaperone, enabled by SNR190 [mutant phenotype: PMID 34686656]
   occurs in: nucleolus [PMID 2850487]
   part of: maturation of LSU-rRNA (part of ribosomal large subunit biogenesis) [PMID 34686656]